Organism: Homo sapiens

Ligands in cell-cell communication lists:
1. CCL4 (C-C motif chemokine 4): listed by Baccin 2019 (via LIANA), CellCall (via LIANA), CellChatDB (via LIANA), CellChatDB v2, CellPhoneDB (via LIANA), CellPhoneDB v5, CellTalkDB, Cellinker (via LIANA), ConnectomeDB2025, Guide to Pharmacology (via LIANA), ICELLNET (via LIANA), ICELLNET v2, Kirouac 2010 (via LIANA), LIANA consensus, LRdb, NicheNet v1, NicheNet v2, OmniPath ligrecextra, Pavlicev 2017, Qiao 2014, Ramilowski 2015, connectomeDB2020, iTALK; CCL signalling; secreted signaling; KEGG: hsa04060; Signaling by Chemokines; ligand-receptor; Chemokine: CC; secreted ligand; literature supported; stimulation; cytokine; PMID 22633458, 10699158, 12964882, 16298345, 9790730, 12427015, 8663314, 9468473, 10477718, 10498628, 9334377, 23597562, 16467191, 20219869
2. CCL3 (C-C motif chemokine 3): listed by CellCall (via LIANA), CellChatDB (via LIANA), CellChatDB v2, CellPhoneDB (via LIANA), CellPhoneDB v5, CellTalkDB, Cellinker (via LIANA), ConnectomeDB2025, Guide to Pharmacology (via LIANA), HPMR (via LIANA), ICELLNET (via LIANA), ICELLNET v2, LIANA consensus, LRdb, NicheNet v1, NicheNet v2, OmniPath ligrecextra, Pavlicev 2017, Qiao 2014, Ramilowski 2015, connectomeDB2020, iTALK; CCL signalling; secreted signaling; KEGG: hsa04060; Signaling by Chemokines; ligand-receptor; Chemokine: CC; secreted ligand; literature supported; stimulation; cytokine; PMID 15251452, 22633458, 10699158, 12964882, 11170631, 16298345, 9790730, 11700073, 10477718, 8663314, 10364178, 9334377, 15075201, 23765404, 11734558, 9468473, 9169459, 20219869
3. CCL5 (C-C motif chemokine 5): listed by Baccin 2019 (via LIANA), CellCall (via LIANA), CellChatDB (via LIANA), CellChatDB v2, CellPhoneDB (via LIANA), CellPhoneDB v5, CellTalkDB, Cellinker (via LIANA), ConnectomeDB2025, Guide to Pharmacology (via LIANA), ICELLNET (via LIANA), ICELLNET v2, LIANA consensus, LRdb, NicheNet v1, NicheNet v2, OmniPath ligrecextra, Pavlicev 2017, Qiao 2014, Ramilowski 2015, connectomeDB2020, iTALK; CCL signalling; secreted signaling; KEGG: hsa04060; Signaling by Chemokines; ligand-receptor; Chemokine: CC; secreted ligand; literature supported; stimulation; cytokine; PMID 24218476, 22633458, 10699158, 12964882, 10318947, 16298345, 9790730, 9289016, 8663314, 11116158, 14637022, 10477718, 11700073, 10488147, 28381538, 25923671, 9207005, 9334377, 23480650, 34134983, 38339310, 29619777, 11449371, 12213786
4. CCL7 (C-C motif chemokine 7): listed by Baccin 2019 (via LIANA), CellCall (via LIANA), CellPhoneDB (via LIANA), CellPhoneDB v5, CellTalkDB, Cellinker (via LIANA), ConnectomeDB2025, Guide to Pharmacology (via LIANA), ICELLNET (via LIANA), ICELLNET v2, LIANA consensus, LRdb, NicheNet v1, NicheNet v2, OmniPath ligrecextra, Pavlicev 2017, Qiao 2014, Ramilowski 2015, connectomeDB2020, iTALK; Signaling by Chemokines; ligand-receptor; Chemokine: CC; secreted ligand; literature supported; inhibition; cytokine; PMID 24218476, 10477718, 22633458, 10699158, 16298345, 12964882, 10477710, 11264152, 9790730, 9468473
5. CCL8 (C-C motif chemokine 8): listed by Baccin 2019 (via LIANA), CellCall (via LIANA), CellPhoneDB (via LIANA), CellPhoneDB v5, CellTalkDB, Cellinker (via LIANA), ConnectomeDB2025, Guide to Pharmacology (via LIANA), ICELLNET (via LIANA), ICELLNET v2, LIANA consensus, LRdb, NicheNet v1, NicheNet v2, OmniPath ligrecextra, Pavlicev 2017, Qiao 2014, Ramilowski 2015, connectomeDB2020, iTALK; Signaling by Chemokines; ligand-receptor; Chemokine: CC; secreted ligand; literature supported; stimulation; cytokine; PMID 24218476, 22633458, 10699158, 12964882, 9790730, 9468473, 10477718, 10477710, 11264152, 16298345
6. CCL11 (Eotaxin): listed by Baccin 2019 (via LIANA), CellCall (via LIANA), CellTalkDB, Cellinker (via LIANA), ConnectomeDB2025, Guide to Pharmacology (via LIANA), ICELLNET (via LIANA), ICELLNET v2, LIANA consensus, LRdb, NicheNet v1, NicheNet v2, OmniPath ligrecextra, Pavlicev 2017, Qiao 2014, Ramilowski 2015, connectomeDB2020, iTALK; Chemokine: CC; secreted ligand; literature supported; stimulation; cytokine; PMID 22633458, 10699158, 10477718, 11264152, 12964882, 10477710, 9790730, 9468473, 16298345
7. CCL14 (C-C motif chemokine 14): listed by CellCall (via LIANA), CellTalkDB, Cellinker (via LIANA), ConnectomeDB2025, Guide to Pharmacology (via LIANA), ICELLNET (via LIANA), ICELLNET v2, LIANA consensus, LRdb, NicheNet v1, NicheNet v2, OmniPath ligrecextra, Pavlicev 2017, Qiao 2014, Ramilowski 2015, connectomeDB2020, iTALK; Chemokine: CC; secreted ligand; literature supported; stimulation; cytokine; PMID 22633458, 11085751, 12964882, 16298345, 20483925
8. CCL16 (C-C motif chemokine 16): listed by CellCall (via LIANA), CellTalkDB, Cellinker (via LIANA), ConnectomeDB2025, Guide to Pharmacology (via LIANA), ICELLNET (via LIANA), ICELLNET v2, LIANA consensus, LRdb, NicheNet v1, NicheNet v2, OmniPath ligrecextra, Pavlicev 2017, Qiao 2014, Ramilowski 2015, connectomeDB2020, iTALK; Chemokine: CC; secreted ligand; literature supported; stimulation; cytokine; PMID 22633458, 11470772
9. CCL2 (C-C motif chemokine 2): listed by Baccin 2019 (via LIANA), CellCall (via LIANA), CellTalkDB, Cellinker (via LIANA), ConnectomeDB2025, Guide to Pharmacology (via LIANA), LIANA consensus, LRdb, NicheNet v1, NicheNet v2, OmniPath ligrecextra, Pavlicev 2017, Qiao 2014, Ramilowski 2015, connectomeDB2020, iTALK; secreted ligand; literature supported; stimulation; cytokine; PMID 16298345, 10477718
10. CCL13 (C-C motif chemokine 13): listed by CellCall (via LIANA), CellTalkDB, Cellinker (via LIANA), ConnectomeDB2025, Guide to Pharmacology (via LIANA), LIANA consensus, LRdb, NicheNet v1, NicheNet v2, OmniPath ligrecextra, Pavlicev 2017, Qiao 2014, Ramilowski 2015, connectomeDB2020, iTALK; secreted ligand; literature supported; stimulation; cytokine; PMID 9790730, 10477718, 12964882, 10477710, 11264152, 9468473, 16298345
11. CCL3L1 (C-C motif chemokine 3-like 1): listed by Baccin 2019 (via LIANA), CellCall (via LIANA), Cellinker (via LIANA), ConnectomeDB2025, ICELLNET (via LIANA), ICELLNET v2, LIANA consensus, LRdb, NicheNet v2, Qiao 2014, Ramilowski 2015, connectomeDB2020, iTALK; Chemokine: CC; secreted ligand; literature supported; cytokine; PMID 22633458, 11734558, 11449371
12. ORM1 (Alpha-1-acid glycoprotein 1): listed by CellTalkDB, Cellinker (via LIANA), ConnectomeDB2025, LIANA consensus, LRdb, NicheNet v2, OmniPath ligrecextra, Ramilowski 2015, connectomeDB2020, iTALK; secreted ligand; literature supported; PMID 11336643
13. CCL3L3: listed by CellTalkDB, ConnectomeDB2025, NicheNet v1, NicheNet v2, OmniPath ligrecextra, Qiao 2014, Ramilowski 2015, connectomeDB2020, iTALK; secreted ligand; literature supported; stimulation; cytokine; PMID 10364178, 11734558, 10477718, 11449371, 12964882, 11700073, 9790730, 16298345, 22633458, 11170631
14. CCL26 (C-C motif chemokine 26): listed by CellCall (via LIANA), Cellinker (via LIANA), ConnectomeDB2025, ICELLNET (via LIANA), ICELLNET v2, LIANA consensus, NicheNet v1, NicheNet v2; Chemokine: CC; predicted; PMID 22633458, 15039444
15. GNAI2 (Guanine nucleotide-binding protein G(i) subunit alpha-2): listed by CellTalkDB, Cellinker (via LIANA), LIANA consensus, LRdb, OmniPath ligrecextra, Ramilowski 2015, connectomeDB2020, iTALK; plasma membrane ligand; literature supported; PMID 15251452
16. CXCL11 (C-X-C motif chemokine 11): listed by ConnectomeDB2025, ICELLNET (via LIANA), ICELLNET v2, LIANA consensus, NicheNet v1, NicheNet v2; Chemokine: CXC; predicted; PMID 22633458, 15178708
17. IL16 (Pro-interleukin-16): listed by CellTalkDB, LIANA consensus, LRdb, OmniPath ligrecextra, Ramilowski 2015, iTALK; putative; cytokine; PMID 32196115
18. CCL4L1 (C-C motif chemokine 4-like): listed by ConnectomeDB2025, LIANA consensus, NicheNet v1, NicheNet v2, connectomeDB2020; secreted ligand; PMID 15240137
19. S100A4 (Protein S100-A4): listed by CellTalkDB, ConnectomeDB2025, LIANA consensus, NicheNet v2; PMID 30713770
20. (-)-Morphine: listed by MetaLinksDB; metabolite binding; score 524
21. 2-Arachidonyl Glycerol ether: listed by MetaLinksDB; metabolite binding; score 205
22. ACKR1 (Atypical chemokine receptor 1): listed by Cellinker (via LIANA)
23. AGT (Angiotensinogen): listed by NicheNet v1; predicted
24. ANXA1 (Annexin A1): listed by NicheNet v1; predicted
25. APLN (Apelin): listed by NicheNet v1; predicted
26. APP (Amyloid-beta precursor protein): listed by NicheNet v1; predicted
27. Acetaldehyde: listed by MetaLinksDB; metabolite binding; score 322
28. Acetylcholine: listed by MetaLinksDB; metabolite activation; score 921
29. Adenosine: listed by MetaLinksDB; metabolite binding; score 930
30. Alfentanil: listed by MetaLinksDB; metabolite binding; score 273
31. Amitriptyline: listed by MetaLinksDB; metabolite binding; score 286
32. Amoxapine: listed by MetaLinksDB; metabolite binding; score 214
33. Amphetamine: listed by MetaLinksDB; metabolite binding; score 275
34. Anandamide: listed by MetaLinksDB; metabolite binding; score 211
35. C3 (Complement C3): listed by NicheNet v1; predicted
36. C5 (Complement C5): listed by NicheNet v1; predicted
37. CCL1 (C-C motif chemokine 1): listed by NicheNet v2
38. CCL17 (C-C motif chemokine 17): listed by CellCall (via LIANA)
39. CCL18 (C-C motif chemokine 18): listed by NicheNet v2
40. CCL19 (C-C motif chemokine 19): listed by NicheNet v1; predicted
41. CCL20 (C-C motif chemokine 20): listed by NicheNet v1; predicted
42. CCL21 (C-C motif chemokine 21): listed by NicheNet v1; predicted
43. CCL25 (C-C motif chemokine 25): listed by NicheNet v1; predicted
44. CCL27 (C-C motif chemokine 27): listed by NicheNet v1; predicted
45. CCL28 (C-C motif chemokine 28): listed by NicheNet v1; predicted
46. CCL4 (MIP-1beta): listed by Kirouac 2010
47. CCL4L2: listed by NicheNet v2
48. CD4 (T-cell surface glycoprotein CD4): listed by Cellinker (via LIANA)
49. CORT (Cortistatin): listed by NicheNet v1; predicted
50. CXCL10 (C-X-C motif chemokine 10): listed by NicheNet v1; predicted
51. CXCL12 (Stromal cell-derived factor 1): listed by NicheNet v1; predicted
52. CXCL13 (C-X-C motif chemokine 13): listed by NicheNet v1; predicted
53. CXCL16 (C-X-C motif chemokine 16): listed by NicheNet v1; predicted
54. CXCL2 (C-X-C motif chemokine 2): listed by NicheNet v1; predicted
55. CXCL3 (C-X-C motif chemokine 3): listed by NicheNet v1; predicted
56. CXCL5 (C-X-C motif chemokine 5): listed by NicheNet v1; predicted
57. CXCL6 (C-X-C motif chemokine 6): listed by NicheNet v1; predicted
58. CXCL9 (C-X-C motif chemokine 9): listed by NicheNet v1; predicted
59. CXCR4 (C-X-C chemokine receptor type 4): listed by Cellinker (via LIANA)
60. Carvedilol: listed by MetaLinksDB; metabolite binding; score 274
61. Chlorpromazine: listed by MetaLinksDB; metabolite binding; score 267
62. Ciprofloxacin: listed by MetaLinksDB; metabolite binding; score 282
63. Clenbuterol: listed by MetaLinksDB; metabolite binding; score 276
64. Cyclohexylamine: listed by MetaLinksDB; metabolite binding; score 307
65. D-Mannose: listed by MetaLinksDB; metabolite binding; score 322
66. Desipramine: listed by MetaLinksDB; metabolite binding; score 280
67. Dopamine: listed by MetaLinksDB; metabolite binding; score 925
68. GAL (Galanin peptides): listed by NicheNet v1; predicted
69. Glycine: listed by MetaLinksDB; metabolite binding; score 383
70. Guanosine diphosphate: listed by MetaLinksDB; metabolite binding; score 900
71. HEBP1 (Heme-binding protein 1): listed by NicheNet v1; predicted
72. Histamine: listed by MetaLinksDB; metabolite binding; score 941; metabolite activation
73. IL24 (Interleukin-24): listed by NicheNet v1; predicted
74. INSL5 (Insulin-like peptide INSL5): listed by NicheNet v1; predicted
75. KNG1 (Kininogen-1): listed by NicheNet v1; predicted
76. MG(0:0/20:4(5Z,8Z,11Z,14Z)/0:0): listed by MetaLinksDB; metabolite binding; score 910
77. NMS (Neuromedin-S): listed by NicheNet v1; predicted
78. NMU (Neuromedin-U): listed by NicheNet v1; predicted
79. NPB (Neuropeptide B): listed by NicheNet v1; predicted
80. NPW (Neuropeptide W): listed by NicheNet v1; predicted
81. NPY (Pro-neuropeptide Y): listed by NicheNet v1; predicted
82. Norepinephrine: listed by MetaLinksDB; metabolite binding; score 984; metabolite activation
83. Nortriptyline: listed by MetaLinksDB; metabolite binding; score 286
84. Oxymetazoline: listed by MetaLinksDB; metabolite binding; score 270
85. PA(16:0/16:0): listed by MetaLinksDB; metabolite binding; score 322
86. PDYN (Proenkephalin-B): listed by NicheNet v1; predicted
87. PE(16:0/16:0): listed by MetaLinksDB; metabolite binding; score 322
88. PENK (Proenkephalin-A): listed by NicheNet v1; predicted
89. PF4 (Platelet factor 4): listed by NicheNet v1; predicted
90. PGLYRP1 (Peptidoglycan recognition protein 1): listed by ConnectomeDB2025; PMID 30713770
91. PMCH (Pro-MCH): listed by NicheNet v1; predicted
92. PNOC (Prepronociceptin): listed by NicheNet v1; predicted
93. POMC (Pro-opiomelanocortin): listed by NicheNet v1; predicted
94. PPBP (Platelet basic protein): listed by NicheNet v1; predicted
95. PPY (Pancreatic polypeptide prohormone): listed by NicheNet v1; predicted
96. PYY (Peptide YY): listed by NicheNet v1; predicted
97. Palmitic acid: listed by MetaLinksDB; metabolite binding; score 467; metabolite activation
98. Polyoxyethylene 40 monostearate: listed by MetaLinksDB; metabolite binding; score 287
99. Prazosin: listed by MetaLinksDB; metabolite binding; score 366
100. Prostaglandin E1: listed by MetaLinksDB; metabolite binding; score 271
101. Prostaglandin E2: listed by MetaLinksDB; metabolite binding; score 941
102. RLN3 (Relaxin-3): listed by NicheNet v1; predicted
103. Retinal: listed by MetaLinksDB; metabolite binding; score 322
104. SAA1 (Serum amyloid A-1 protein): listed by NicheNet v1; predicted
105. SST (Somatostatin): listed by NicheNet v1; predicted
106. Serotonin: listed by MetaLinksDB; metabolite binding; score 928
107. Tamsulosin: listed by MetaLinksDB; metabolite binding; score 325
108. Thioproperazine: listed by MetaLinksDB; metabolite binding; score 275
109. Thymidine: listed by MetaLinksDB; metabolite binding; score 322
110. Trazodone: listed by MetaLinksDB; metabolite binding; score 209
111. Trehalose: listed by MetaLinksDB; metabolite binding; score 322
112. Valsartan: listed by MetaLinksDB; metabolite binding; score 417; metabolite activation
113. beta-Ionone: listed by MetaLinksDB; metabolite binding; score 322

Receptor: CCR5
Protein name: C-C chemokine receptor type 5